Relations of Homo sapiens MIR651 in Comparative Toxicogenomics Database, through Pathway Commons

MIR651 is affected by benzo[a]pyrene [PMID 27901495]; chromium(6+) [PMID 35101437]; lead(0) [PMID 26252056]; paracetamol [PMID 28545106].